Reaction: H2O + 2',3'-Cyclic GMP <-> Guanosine 3'-phosphate (SABIO-RK)

Staphylococcus aureus: 2',3'-cyclic-nucleotide 2'-phosphodiesterase (EC 3.1.4.16).
  - H2O + 2',3'-Cyclic GMP => Guanosine 3'-phosphate; recombinant; pH 9, 37 °C; Km(2',3'-Cyclic GMP) 0.015 M, concentration(2',3'-Cyclic GMP) 0 to 0.04 M, Vmax 6.333e-06 mol s^-1 g^-1, kcat 0.37 s^-1